EC 3.1.4.53: 3',5'-cyclic-AMP phosphodiesterase (BRENDA) (part 3 of 6)
Reaction: adenosine 3',5'-cyclic phosphate + H2O = AMP

Amegadzie, B.Y.; Hanning, C.R.; McLaughlin, M.M.; Burman, M.; Cieslinski, L.B.; Livi, G.P.; Torphy, T.J. Characterization of two human cAMP-specific phosphodiesterase subtypes expressed in baculovirus-infected insect cells (1995), Cell Biol. Int., 19, 477-484.
Organisms: Homo sapiens
Substrates and products: adenosine 3',5'-cyclic phosphate + H2O -> adenosine 5'-phosphate; no activity with cGMP
Inhibitors (-): R-rolipram
Ki: 0.00025 mM for R-rolipram; 0.00038 mM for R-rolipram
KM: 0.003 mM for adenosine 3',5'-cyclic phosphate; 0.0038 mM for adenosine 3',5'-cyclic phosphate
Cloning: expression in Spodoptera frugiperda
Names used: hPDE4A; hPDE4B

Richter, W.; Unciuleac, L.; Hermsdorf, T.; Kronbach, T.; Dettmer, D. Identification of substrate specificity determinants in human cAMP-specific phosphodiesterase 4A by single-point mutagenesis (2001), Cell. Signal., 13, 159-167.
Organisms: Homo sapiens
Substrates and products: adenosine 3',5'-cyclic phosphate + H2O -> adenosine 5'-phosphate; wild-type enzyme shows no activity with cGMP, mutant enzymes D440N and D440A show activity with cGMP
Inhibitors (-): 3-isobutyl-1-methyl-xanthine; AWD 12-250; AWD12-281; cAMP-N1-oxide; D-22888; erythro-9-[3-(2-hydroxynonyl)]adenine (0.1 mM, 12% inhibition, wild-type enzyme); LAS-31025; Milrinone; N6-Monobutyryl-cAMP; N6-monobutyyl-cAMP; quazinone (0.1 mM, 26% inhibition, wild-type enzyme); rolipram; RPR-73401; sildenafil (0.1 mM, 29% inhibition, wild-type enzyme); vinpocetine (0.1 mM, 34% inhibition); zaprinast
IC50: 0.000001 mM for RPR-73401 (wild-type enzyme); 0.000015 mM for AWD12-281 (wild-type enzyme); 0.00008 mM for D-22888 (wild-type enzyme); 0.000149 mM for rolipram (mutant enzyme A590C); 0.000181 mM for rolipram (wild-type enzyme); 0.0002 mM for rolipram (mutant enzyme L391A); 0.000202 mM for rolipram (mutant enzyme W375Y); 0.000256 mM for rolipram (mutant enzyme V501A); 0.000293 mM for rolipram (mutant enzyme W605F); 0.00032 mM for rolipram (mutant enzyme F484Y); 0.0004 mM for AWD 12-250 (mutant enzyme D440N); 0.00245 mM for rolipram (mutant enzyme P595I); 0.0033 mM for Milrinone (mutant enzyme D440N); 0.00421 mM for LAS-31025 (wild-type enzyme); 0.0048 mM for D-22888 (mutant enzyme D440N); 0.00635 mM for Milrinone (wild-type enzyme); 0.00728 mM for LAS-31025 (mutant enzyme D440N); 0.0097 mM for AWD 12-250 (wild-type enzyme); 0.0178 mM for RPR-73401 (mutant enzyme D440N); 0.0205 mM for AWD12-281 (mutant enzyme D440N); 0.0322 mM for 3-isobutyl-1-methyl-xanthine (wild-type enzyme); 0.0395 mM for sildenafil (wild-type enzyme); 0.04265 mM for rolipram (mutant enzyme D440A); 0.0525 mM for zaprinast (mutant enzyme D440N); 0.0861 mM for sildenafil (mutant enzyme D440N); 0.08923 mM for rolipram (mutant enzyme D440N); 0.175 mM for 3-isobutyl-1-methyl-xanthine (mutant enzyme D440N); 0.18 mM for rolipram (mutant enzyme W375F); 0.561 mM for N6-monobutyyl-cAMP (wild-type enzyme); 1.13 mM for N6-monobutyyl-cAMP (mutant enzyme D440N); 2.401 mM for cAMP-N1-oxide (wild-type enzyme); 2.91 mM for cAMP-N1-oxide (mutant enzyme D440N)
KM: 0.002 mM for adenosine 3',5'-cyclic phosphate (mutant enzyme L391A); 0.0032 mM for adenosine 3',5'-cyclic phosphate (wild-type enzyme); 0.0038 mM for adenosine 3',5'-cyclic phosphate (mutant enzyme F484Y); 0.0038 mM for adenosine 3',5'-cyclic phosphate (mutant enzyme W375F); 0.0038 mM for adenosine 3',5'-cyclic phosphate (mutant enzyme W605F); 0.0042 mM for adenosine 3',5'-cyclic phosphate (mutant enzyme W375Y); 0.0044 mM for adenosine 3',5'-cyclic phosphate (mutant enzyme V501A); 0.0069 mM for adenosine 3',5'-cyclic phosphate (mutant enzyme D440A); 0.0074 mM for adenosine 3',5'-cyclic phosphate (mutant enzyme A590C); 0.0164 mM for adenosine 3',5'-cyclic phosphate (mutant enzyme D440N); 0.0244 mM for adenosine 3',5'-cyclic phosphate (mutant enzyme P595I)
Variants: A590C (mutation has no significant influence on substrate affinity or specificity); D440A (unlike wild type enzyme, the mutant enzyme shows activity with cGMP); D440N (unlike wild type enzyme, the mutant enzyme shows activity with cGMP); F484Y (mutation has no significant influence on substrate affinity or specificity); L391A (mutation has no significant influence on substrate affinity or specificity); P595I (mutation leads to 7fold decrease of substrate affinity and an 14fold decrease of the affinity towards the PDE4-specific inhibitor rolipram); V501A (mutation has no significant influence on substrate affinity or specificity); W375Q (mutation abolishes catalytic activity); W605I (mutation abolishes catalytic activity); W605V (mutation abolishes catalytic activity); W605Y (mutation abolishes catalytic activity)
Cloning: expressed in COS1 cells
Names used: PDE4A

Houslay, M.D.; Baillie, G.S.; Maurice, D.H. cAMP-Specific phosphodiesterase-4 enzymes in the cardiovascular system: a molecular toolbox for generating compartmentalized cAMP signaling (2007), Circ. Res., 100, 950-966.
Organisms: Homo sapiens, Mus musculus
Protein: PDE4A (P27815), PDE4B (Q07343), PDE4D (Q08499) [Homo sapiens]; Pde4d (Q01063) [Mus musculus]
Natural substrates and products: PDE4D deficiency may contribute to heart failure and arrhythmias by promoting defective regulation of the RyR2 channel in humans [Homo sapiens]
Source tissue: cardiomyocyte [Homo sapiens, Mus musculus]; vascular smooth muscle cell [Homo sapiens]; vascular smooth muscle cell (numerous PDE4D gene-derived variants including PDE4D3, PDE4D5, PDE4D7, PDE4D8, and PDE4D9) [Homo sapiens]
Names used: PDE4A [Homo sapiens]; PDE4B [Homo sapiens]; PDE4D [Homo sapiens, Mus musculus]

Horvath, A.; Giatzakis, C.; Tsang, K.; Greene, E.; Osorio, P.; Boikos, S.; Libe, R.; Patronas, Y.; Robinson-White, A.; Remmers, E.; Bertherat, J.; Nesterova, M.; Stratakis, C.A. A cAMP-specific phosphodiesterase (PDE8B) that is mutated in adrenal hyperplasia is expressed widely in human and mouse tissues: a novel PDE8B isoform in human adrenal cortex (2008), Eur. J. Hum. Genet., 16, 1245-1253.
Organisms: Homo sapiens, Mus musculus
Protein: PDE8B (O95263) [Homo sapiens]
Substrates and products: 3',5'-cAMP + H2O -> 5'-AMP [Mus musculus, Homo sapiens]
Source tissue: adipose tissue (axillae) [Mus musculus]; adrenal cortex [Mus musculus, Homo sapiens]; adrenal cortex (of newborn mice) [Mus musculus]; adrenal cortex (tumor tissues from patients with isolated micronodular adrenocortical disease and no mutations in the coding PDE8B sequence or any other related genes (PRKAR1A, PDE11A) show downregulated PDE8B expression compared to normal adrenal cortex. PDE8B is a PDE gene linked to isolated micronodular adrenocortical disease. It is a candidate causative gene for other adrenocortical lesions linked to the cAMP signaling pathway and possibly for tumors in other tissues) [Homo sapiens]; adrenal gland [Mus musculus, Homo sapiens]; kidney [Mus musculus]; liver [Mus musculus]; lung (weak activity) [Mus musculus]; skeletal muscle (weak activity) [Mus musculus]; testis (weak activity) [Mus musculus]
Variants: H305P (the mutation is associated with micronodular adrenocortical disease) [Mus musculus, Homo sapiens]
Names used: cAMP-specific phosphodiesterase [Mus musculus, Homo sapiens]; PDE8B [Mus musculus, Homo sapiens]

McLaughlin, M.M.; Cieslinski, L.B.; Burman, M.; Torphy, T.J.; Livi, G.P. A low-Km, rolipram-sensitive, cAMP-specific phosphodiesterase from human brain. Cloning and expression of cDNA, biochemical characterization of recombinant protein, and tissue distribution of mRNA (1993), J. Biol. Chem., 268, 6470-6476.
Organisms: Homo sapiens
Protein: PDE4B (Q07343)
Substrates and products: adenosine 3',5'-cyclic phosphate + H2O -> adenosine 5'-phosphate; no hydrolysis of cGMP
Inhibitors (-): (R)-rolipram; denbufylline; no inhibition by siguazodan or zaprinast; Ro20-1724
Ki: 0.000085 mM for (R)-rolipram
IC50: 0.0005 mM for denbufylline; 0.0022 mM for Ro20-1724
KM: 0.0043 mM for adenosine 3',5'-cyclic phosphate
Source tissue: brain; frontal lobe; heart; lung; PDE IVB is not detected in Placenta, liver, kidney, or pancreas; skeletal muscle
Names used: cAMP-specific phosphodiesterase; PDE IVB

Huston, E.; Pooley, L.; Julien, P.; Scotland, G.; McPhee, I.; Sullivan, M.; Bolger, G.; Houslay, M.D. The human cyclic AMP-specific phosphodiesterase PDE-46 (HSPDE4A4B) expressed in transfected COS7 cells occurs as both particulate and cytosolic species that exhibit distinct kinetics of inhibition by the antidepressant rolipram (1996), J. Biol. Chem., 271, 31334-31344.
Organisms: Homo sapiens
Inhibitors (-): rolipram (competitive inhibitor of the cytosol enzyme but as a partial competitive inhibitor of the particulate enzyme. Particulate PDE-46 shows a 60fold higher affinity for rolipram than cytosolic PDE-46)
Ki: 0.000037 mM for rolipram (particulate enzyme); 0.0016 mM for rolipram (cytosolic enzyme)
Localisation: cytosol (the enzyme associated with both the soluble and particulate fractions)
Cloning: expressed in transfected COS7 cells. The human PDE4A species, h6.1 (HSPDE4A4C), which lacks the N-terminal extension of PDE-46, is an entirely soluble species when expressed in COS7 cells
Names used: HSPDE4A4B; PDE-46

Bolger, G.B.; Peden, A.H.; Steele, M.R.; MacKenzie, C.; McEwan, D.G.; Wallace, D.A.; Huston, E.; Baillie, G.S.; Houslay, M.D. Attenuation of the activity of the cAMP-specific phosphodiesterase PDE4A5 by interaction with the immunophilin XAP2 (2003), J. Biol. Chem., 278, 33351-33363.
Organisms: Rattus norvegicus
Substrates and products: adenosine 3',5'-cyclic phosphate + H2O -> adenosine 5'-phosphate (attenuation of the activity of the cAMP-specific phosphodiesterase PDE4A5 by interaction with the immunophilin XAP2)
Inhibitors (-): rolipram; XAP2 (noncompetitive inhibition, aryl-hydrocarbon receptor-interacting protein XAP2 inhibits PDE4A5 activity by XAP2 does not require any intermediate proteins. XAP2 inhibits PDE4A5 and not other PDE4 isoforms)
Ki: 0.000099 mM for XAP2; 0.074 mM for rolipram
Post-translational modification: phosphoprotein (aryl-hydrocarbon receptor-interacting protein XAP2 attenuates the ability of cAMP-dependent protein kinase to phosphorylate PDE4A5)
Cloning: expression in COS7 cells
Names used: PDE4A5

Huston, E.; Gall, I.; Houslay, T.M.; Houslay, M.D. Helix-1 of the cAMP-specific phosphodiesterase PDE4A1 regulates its phospholipase-D-dependent redistribution in response to release of Ca2+ (2006), J. Cell Sci., 119, 3799-3810.
Organisms: Rattus norvegicus
Protein: Pde4a (P54748)
Localisation: membrane (helix-1 is important for intracellular targeting of PDE4A1 in living cells, facilitating membrane association, targeting to the trans-Golgi stack and conferring Ca2+-stimulated intracellular redistribution in a manner that is dependent on the phospholipase-D-mediated generation of phosphatidic acid)
Cloning: expression in COS1 cells
Names used: PDE4A1

Persani, L.; Borgato, S.; Lania, A.; Filopanti, M.; Mantovani, G.; Conti, M.; Spada, A. Relevant cAMP-specific phosphodiesterase isoforms in human pituitary: effect of Gs(alpha) mutations (2001), J. Clin. Endocrinol. Metab., 86, 3795-3800.
Organisms: Homo sapiens
Protein: PDE4A (P27815), PDE4B (Q07343), PDE4C (Q08493), PDE4D (Q08499)
Source tissue: adenoma cell (PDE4A expression in GH-secreting adenomas is highly variable and independent from the presence of the gsp oncogene); adenoma cell (PDE4B expression in GH-secreting adenomas is highly variable and independent from the presence of the gsp oncogene); adenoma cell (the level of PDE4C transcripts in gsp+ tumors is significantly higher than that found in gsp- adenomas); adenoma cell (the level of PDE4D transcripts in gsp+ tumors is significantly higher than that found in gsp- adenomas); pituitary gland
Names used: cAMP-specific phosphodiesterase; PDE4A; PDE4B; PDE4C; PDE4D

Xin, W.; Tran, T.M.; Richter, W.; Clark, R.B.; Rich, T.C. Roles of GRK and PDE4 activities in the regulation of beta2 adrenergic signaling (2008), J. Gen. Physiol., 131, 349-364.
Organisms: Homo sapiens
Substrates and products: 3',5'-cAMP + H2O -> 5'-AMP
Activators (+): isoproterenol (0.001 mM isoproterenol triggers a sustained, 2fold increase in PDE4 activity)
Inhibitors (-): rolipram (specific PDE4 inhibitor, complete inhibition at 0.01 mM rolipram)
Source tissue: HEK-293 cell
Names used: PDE4

Macovschi, O.; Prigent, A.F.; Nemoz, G.; Pacheco, H. Effects of an extract of Ginkgo biloba on the 3',5'-cyclic AMP phosphodiesterase activity of the brain of normal and triethyltin-intoxicated rats (1987), J. Neurochem., 49, 107-114.
Organisms: Rattus norvegicus
Protein: male Sprague-Dawley
Activators (+): extract of Ginkgo biloba (some beneficial effects of extract of Ginkgo biloba might be due to its modulating influences on cellular cyclic AMP levels via activation of membrane-bound PDE)
Localisation: membrane
Source tissue: brain (of normal and triethyltin-intoxicated rats)

Rascon, A.; Viloria, M.E.; De-Chiara, L.; Dubra, M.E. Characterization of cyclic AMP phosphodiesterases in Leishmania mexicana and purification of a soluble form (2000), Mol. Biochem. Parasitol., 106, 283-292.
Organisms: Leishmania mexicana
Substrates and products: adenosine 3',5'-cyclic phosphate + H2O -> adenosine 5'-phosphate (the enzyme is highly specific for cAMP)
Metals and ions: Mg2+ (stimulates); Mn2+ (stimulates)
Inhibitors (-): 1,10-phenanthroline (0.3 mM, more than 95% inhibition); 3-isobutyl-1-methyl-xanthine; Ca2+; Caffeine (50 mM, 30% inhibition of soluble enzyme); Cibacron blue; EDTA (0.3 mM, more than 95% inhibition); OPC-3911; rolipram; theophylline; zaprinast; Zn2+
IC50: 0.008 mM for Cibacron blue (soluble enzyme); 0.02 mM for Cibacron blue (particulate enzyme); 0.04 mM for zaprinast (particulate enzyme); 0.3 mM for OPC-3911 (soluble enzyme); 0.6 mM for rolipram (particulate enzyme); 0.7 mM for rolipram (soluble enzyme); 0.8 mM for OPC-3911 (particulate enzyme); 2 mM for 3-isobutyl-1-methyl-xanthine (soluble enzyme); 2.8 mM for zaprinast (soluble enzyme); 3 mM for theophylline (particulate enzyme); 3 mM for 3-isobutyl-1-methyl-xanthine (particulate enzyme); 19 mM for Caffeine (particulate enzyme); 30 mM for theophylline (soluble enzyme)
KM: 0.277 mM for adenosine 3',5'-cyclic phosphate (30°C)
Specific activity: 0.02689 µmol/min/mg
Localisation: cytosol
Source tissue: promastigote
Subunits: x * 61000, SDS-PAGE
Molecular weight: 61000 Da (x * 61000, SDS-PAGE); 200000 Da (gel filtration)
pH optimum: 7.2
pH range: 6.3-9.2 (pH 6.3: about 40% of maximal activity, pH 9.2: about 80% of maximal activity)
Temperature optimum: 30 °C

Yoshida, H.; Beltran-Parrazal, L.; Butler, P.; Conti, M.; Charles, A.C.; Weiner, R.I. Lowering cyclic adenosine-3',5'-monophosphate (cAMP) levels by expression of a cAMP-specific phosphodiesterase decreases intrinsic pulsatile gonadotropin-releasing hormone secretion from GT1 cells (2003), Mol. Endocrinol., 17, 1982-1990.
Organisms: Mus musculus
Substrates and products: adenosine 3',5'-cyclic phosphate + H2O -> adenosine 5'-phosphate (the enzyme is specific for cAMP)
Source tissue: GT1-1 cell (lowering cyclic adenosine-3',5'-monophosphate levels by expression of a cAMP-specific phosphodiesterase decreases intrinsic pulsatile gonadotropin-releasing hormone secretion from GT1 cells)

Verghese, M.W.; McConnell, R.T.; Lenhard, J.M.; Hamacher, L.; Jin, S.L.C. Regulation of distinct cyclic AMP-specific phosphodiesterase (phosphodiesterase type 4) isoenzymes in human monocytic cells (1995), Mol. Pharmacol., 47, 1164-1171.
Organisms: Homo sapiens
Source tissue: monocyte (monocytic cells may express different PDE4 isozymes, depending on their state of activation or differentiation. These isozymes could thus regulate intracellular cAMP levels at various stages of monocyte activation and could thereby be important in limiting the inflammatory response)
Names used: PDE4; phosphodiesterase type 4

Alvarez, R.; Sette, C.; Yang, D.; Eglen, R.M.; Wilhelm, R.; Shelton, E.R.; Conti, M. Activation and selective inhibition of a cyclic AMP-specific phosphodiesterase, PDE-4D3 (1995), Mol. Pharmacol., 48, 616-622.
Organisms: Homo sapiens
Substrates and products: adenosine 3',5'-cyclic phosphate + H2O -> adenosine 5'-phosphate (the enzyme is specific for cAMP)
Metals and ions: Mg2+ (the concentration-response curve for Mg2+ is biphasic and ranges from 0.1 to 100 mM. Phosphorylation of PDE-4D3 by protein kinase A produces a monophasic Mg2+ response curve)
Inhibitors (-): RS-25344 (phosphorylation of PDE-4D3 increases the sensitivity of the enzyme to inhibition by RS-25344 about 100fold); RS-33793 (phosphorylation of PDE-4D3 increases the sensitivity of the enzyme to inhibition by RS-33793 about 330fold)
Post-translational modification: phosphoprotein (phosphorylation of PDE-4D3 by protein kinase A produces a monophasic Mg2+ response curve. Phosphorylation of PDE-4D3 increased the sensitivity of the enzyme to inhibition by RS-25344 (about 100fold) and RS-33793 (about 330fold). Phosphorylation of PDE-4D3 induces an apparent conformation change that increases maximum velocity and sensitivity to inhibition by some analogues of nitraquazone)
Cloning: cloned and expressed in Sf9 cells with recombinant baculovirus infection
Names used: PDE-4D3

Rena, G.; Begg, F.; Ross, A.; Mackenzie, C.; McPhee, I.; Campbell, L.; Huston, E.; Sullivan, M.; Houslay, M.D. Molecular cloning, genomic positioning, promoter identification, and characterization of the novel cyclic AMP-specific phosphodiesterase PDE4A10 (2001), Mol. Pharmacol., 59, 996-1011.
Organisms: Homo sapiens
Substrates and products: adenosine 3',5'-cyclic phosphate + H2O -> adenosine 5'-phosphate
Inhibitors (-): rolipram
IC50: 0.00005 mM for rolipram
Thermal stability: 55 °C (soluble HSPDE4A10 is more thermostable (T0.5: 11 min) than the particulate enzyme (T0.5: 5 min))
Cloning: transient expression of the engineered human PDE4A10 open reading frame in COS7 cells allows detection of a 121000 Da protein in both soluble and particulate fractions. PDE4A10 is localized primarily to the perinuclear region of COS7 cells
Names used: cyclic AMP-specific phosphodiesterase; PDE4A10

Soderling, S.H.; Bayuga, S.J.; Beavo, J.A. Cloning and characterization of a cAMP-specific cyclic nucleotide phosphodiesterase (1998), Proc. Natl. Acad. Sci. USA, 95, 8991-8996.
Organisms: Mus musculus
Protein: Pde8a (O88502)
Substrates and products: adenosine 3',5'-cyclic phosphate + H2O -> adenosine 5'-phosphate (PDE8 is specific for the hydrolysis of cAMP)
Inhibitors (-): dipyridamole; papaverine
IC50: 0.0045 mM for dipyridamole; 0.174 mM for papaverine
KM: 0.00015 mM for adenosine 3',5'-cyclic phosphate
Source tissue: brain (highest expression in testis, followed by eye, liver, skeletal muscle, heart, 7-day embryo, kidney, ovary, and brain in decreasing order); embryo (highest expression in testis, followed by eye, liver, skeletal muscle, heart, 7-day embryo, kidney, ovary, and brain in decreasing order); eye (highest expression in testis, followed by eye, liver, skeletal muscle, heart, 7-day embryo, kidney, ovary, and brain in decreasing order); heart (highest expression in testis, followed by eye, liver, skeletal muscle, heart, 7-day embryo, kidney, ovary, and brain in decreasing order); kidney (highest expression in testis, followed by eye, liver, skeletal muscle, heart, 7-day embryo, kidney, ovary, and brain in decreasing order); liver (highest expression in testis, followed by eye, liver, skeletal muscle, heart, 7-day embryo, kidney, ovary, and brain in decreasing order); ovary (highest expression in testis, followed by eye, liver, skeletal muscle, heart, 7-day embryo, kidney, ovary, and brain in decreasing order); skeletal muscle (highest expression in testis, followed by eye, liver, skeletal muscle, heart, 7-day embryo, kidney, ovary, and brain in decreasing order); testis (highest expression in testis, followed by eye, liver, skeletal muscle, heart, 7-day embryo, kidney, ovary, and brain in decreasing order. In testis PDE8 is expressed in the seminiferous epithelium in a stage-specific manner)
Names used: cAMP-specific cyclic nucleotide phosphodiesterase; cAMP-specific PDE; PDE8

Hetman, J.M.; Soderling, S.H.; Glavas, N.A.; Beavo, J.A. Cloning and characterization of PDE7B, a cAMP-specific phosphodiesterase (2000), Proc. Natl. Acad. Sci. USA, 97, 472-476.
Organisms: Mus musculus
Protein: Pde7a (P70453), Pde7b (Q9QXQ1)
Substrates and products: adenosine 3',5'-cyclic phosphate + H2O -> adenosine 5'-phosphate (no activity with cGMP)
Inhibitors (-): 3-isobutyl-1-methylxanthine; dipyridamole; erythro-9-[3-(2-hydroxynonyl)]-adenine; papaverine; rolipram; SCH51866
IC50: 0.0021 mM for 3-isobutyl-1-methylxanthine; 0.0045 mM for 3-isobutyl-1-methylxanthine; 0.009 mM for dipyridamole; 0.0125 mM for papaverine; 0.022 mM for papaverine; 0.035 mM for SCH51866; 0.042 mM for dipyridamole; 0.044 mM for SCH51866; 0.13 mM for erythro-9-[3-(2-hydroxynonyl)]-adenine; 0.18 mM for rolipram
KM: 0.00003 mM for adenosine 3',5'-cyclic phosphate; 0.0001 mM for adenosine 3',5'-cyclic phosphate (PDE7A2); 0.0002 mM for adenosine 3',5'-cyclic phosphate (PDE7A1)
Source tissue: brain; brain (PDE7A1); epididymis; eye; heart; heart (PDE7A2); kidney (PDE7A1); liver; lung (PDE7A1); lymphoid tissue (PDE7A1); ovary; pancreas (most highly expressed in pancreas followed by brain, heart, thyroid, skeletal muscle, eye, ovary, submaxillary gland, epididymus, and liver); pancreas (PDE7A1); placenta (PDE7A1); skeletal muscle; skeletal muscle (PDE7A2); submandibular gland; thyroid gland
Subunits: x * 50000, PDE7A2, calculated from sequence; x * 50100, calculated from sequence; x * 57000, PDE7A1, calculated from sequence
Molecular weight: 50000 Da (x * 50000, PDE7A2, calculated from sequence); 50100 Da (x * 50100, calculated from sequence); 57000 Da (x * 57000, PDE7A1, calculated from sequence)
Cloning: PDE7B protein is expressed in a baculovirus expression system
Names used: PDE7B

Rascon, A.; Soderling, S.H.; Schaefer, J.B.; Beavo, J.A. Cloning and characterization of a cAMP-specific phosphodiesterase (TbPDE2B) from Trypanosoma brucei (2002), Proc. Natl. Acad. Sci. USA, 99, 4714-4719.
Organisms: Trypanosoma brucei
Protein: PDE (Q9GQU6)
Substrates and products: adenosine 3',5'-cyclic phosphate + H2O -> adenosine 5'-phosphate
Inhibitors (-): 3-isobutyl-1-methylxanthine; dipyridamole; etazolate; papaverine
IC50: 0.027 mM for dipyridamole; 0.127 mM for papaverine; 0.127 mM for etazolate; 0.304 mM for 3-isobutyl-1-methylxanthine
KM: 0.0024 mM for adenosine 3',5'-cyclic phosphate
Names used: TbPDE2B

Zhu, S.; Gan, Z.; Li, Z.; Liu, Y.; Yang, X.; Deng, P.; Xie, Y.; Yu, M.; Liao, H.; Zhao, Y.; Zhao, L.; Liao, F. The measurement of cyclic nucleotide phosphodiesterase 4 activities via the quantification of inorganic phosphate with malachite green (2009), Anal. Chim. Acta, 636, 105-110.
Organisms: Homo sapiens
Substrates and products: 3',5'-cAMP + H2O -> 5'-AMP
Activators (+): EDTA (EDTA at 0.10 mM slightly activates PDE4)
Inhibitors (-): not affected by Ca2+, Fe2+, Mn2+, HSCH2CH2OH, methanol, and dimethylsulfoxide; rolipram; Zn2+ (more than 90% inhibition at 0.05 mM Zn2+ in the presence of 0.1 mM EDTA, inhibition can be greatly relieved with EDTA at 0.30 mM)
IC50: 0.00001 mM for rolipram (in 20 mM Tris-HCl at pH 7.4, 10 mM MgCl2, and 0.1 mM EDTA, at 30°C)
KM: 0.0088 mM for 3',5'-cAMP
Cloning: expressed in Escherichia coli strain BL21
Purification: ammonium sulfate fractionation and amylose-resin column chromatography
Names used: cyclic nucleotide phosphodiesterase 4; PDE4

Waddleton, D.; Wu, W.; Feng, Y.; Thompson, C.; Wu, M.; Zhou, Y.P.; Howard, A.; Thornberry, N.; Li, J.; Mancini, J.A. Phosphodiesterase 3 and 4 comprise the major cAMP metabolizing enzymes responsible for insulin secretion in INS-1 (832/13) cells and rat islets (2008), Biochem. Pharmacol., 76, 884-893.
Organisms: Rattus norvegicus
Substrates and products: 3',5'-cAMP + H2O -> 5'-AMP
Inhibitors (-): L-826,141 (PDE4-selective inhibitor); roflumilast (PDE4-selective inhibitor)
IC50: 0.0000001 mM for roflumilast (isozymes PDE4A, PDE4B, and PDE4D); 0.0000004 mM for L-826,141 (isozymes PDE4B and PDE4D); 0.0000006 mM for roflumilast (isozyme PDE4C); 0.0000013 mM for L-826,141 (isozymes PDE4C and PDE4A)
Source tissue: brain; liver; pancreas; pancreatic islet; skeletal muscle
Cloning: expressed in Rattus norvegicus INS-1 832/13 cell line
Names used: PDE4A (isozyme); PDE4B (isozyme); PDE4C (isozyme); PDE4D (isozyme)

Wang, H.; Yan, Z.; Yang, S.; Cai, J.; Robinson, H.; Ke, H. Kinetic and structural studies of phosphodiesterase-8A and implication on the inhibitor selectivity (2008), Biochemistry, 47, 12760-12768.
Organisms: Homo sapiens
Protein: PDE8A (O60658)
Substrates and products: 3',5'-cAMP + H2O -> 5'-AMP (specific substrate); 3',5'-cGMP + H2O -> 5'-GMP (low activity)
Inhibitors (-): 3-(6-aminopurin-9-yl)nonan-2-ol hydrochloride; 3-isobutyl-1-methylxanthine (nonselective inhibitor, the PDE8A1 catalytic domain is insensitive to 3-isobutyl-1-methylxanthine inhibition); BRL50481; dipyridamole; etazolate; MK298; papaverine; rolipram; sildenafil; theophylline (weak inhibitor); zaprinast; zardaverine (weak inhibitor)
IC50: 0.0658 mM for 3-isobutyl-1-methylxanthine (mutant enzyme T748A, in 20 mM Tris-HCl, pH 7.5, 4 mM MnCl2, at 24°C); 0.698 mM for 3-isobutyl-1-methylxanthine (wild type enzyme, in 20 mM Tris-HCl, pH 7.5, 4 mM MnCl2, at 24°C)
KM: 0.0007 mM for 3',5'-cAMP (mutant enzyme T748A, in 20 mM Tris-HCl, pH 7.5, 4 mM MnCl2, at 24°C); 0.0018 mM for 3',5'-cAMP (wild type PDE8A1 catalytic domain, in 20 mM Tris-HCl, pH 7.5, 4 mM MnCl2, at 24°C); 1.6 mM for 3',5'-cGMP (wild type PDE8A1 catalytic domain, in 20 mM Tris-HCl, pH 7.5, 4 mM MnCl2, at 24°C)
kcat: 1.6 s-1 for 3',5'-cGMP (wild type PDE8A1 catalytic domain, in 20 mM Tris-HCl, pH 7.5, 4 mM MnCl2, at 24°C); 4 s-1 for 3',5'-cAMP (wild type PDE8A1 catalytic domain, in 20 mM Tris-HCl, pH 7.5, 4 mM MnCl2, at 24°C); 4.3 s-1 for 3',5'-cAMP (mutant enzyme T748A, in 20 mM Tris-HCl, pH 7.5, 4 mM MnCl2, at 24°C)
Variants: T748F (the mutation increases the PDE8A1 sensitivity to several nonselective or family selective PDE inhibitors, the catalytic efficiency of the mutant is about 2fold better than that of the wild type PDE8A1)
Crystal structure: unliganded PDE8A1 and in complex with 3-isobuytl-1-methylxanthine, hanging drop vapour diffusion method, using 100 mM sodium cacodylate (pH 6.5), 15% 2-propanol, 30% ethylene glycol, and 8-10% PEG3350 at 4°C
Cloning: expressed in Escherichia coli strain BL21
Purification: Ni-NTA column chromatography
Renaturation: refolding is initiated by addition of 0.03 mg/ml protein to a buffer of 0.5 M Tris-HCl pH 7.0, 20 mM MgCl2, 20 mM MnCl2, 0.020 mM ZnSO4, 0.7 M arginine, 30% glycerol, 10 mM NaCl, 1 mM KCl, and 10 mM dithiothreitol, at 4°C for three days
Names used: cyclic nucleotide phosphodiesterase-8A; PDE8A (cAMP-specific enzyme); PDE8A1 (PDE8A catalytic domain)

Nanda, K.; Chatterjee, M.; Arya, R.; Mukherjee, S.; Saini, K.S.; Dastidar, S.; Ray, A. Optimization and validation of a reporter gene assay for screening of phosphodiesterase inhibitors in a high throughput system (2008), Biotechnol. J., 3, 1276-1279.
Organisms: Homo sapiens
Substrates and products: 3',5'-cAMP + H2O -> 5'-AMP (specific substrate)
Inhibitors (-): rolipram
Source tissue: leukocyte
Names used: PDE4

Herget, S.; Lohse, M.J.; Nikolaev, V.O. Real-time monitoring of phosphodiesterase inhibition in intact cells (2008), Cell. Signal., 20, 1423-1431.
Organisms: Homo sapiens
Protein: PDE4A (P27815)
Substrates and products: 3',5'-cAMP + H2O -> 5'-AMP
Inhibitors (-): 3-isobuytl-1-methylxanthine; Ro20-1724 (PDE4 inhibitor); rolipram (PDE4 inhibitor)
IC50: 0.000021 mM for rolipram; 0.000042 mM for Ro20-1724; 0.0059 mM for 3-isobuytl-1-methylxanthine
Cloning: Epac1-camps-PDE4A1 fusion protein is expressed in HEK-293 cells
Names used: PDE4; PDE4A1 (isoform)

Lynex, C.N.; Li, Z.; Chen, M.L.; Toh, K.Y.; Low, R.W.; Goh, D.L.; Tay, S.K. Identification and molecular characterization of a novel PDE4D11 cAMP-specific phosphodiesterase isoform (2008), Cell. Signal., 20, 2247-2255.
Organisms: Mus musculus
Protein: Pde4d (B1PSD9)
Substrates and products: 3',5'-cAMP + H2O -> 5'-AMP
Inhibitors (-): IBMX (non-selective PDE inhibitor)
Localisation: cytosol
Source tissue: brain (in the brain, PDE4D11 expression levels increase in the cerebellum, but decrease in the hippocampus with progressive age); brain stem; cerebellum (PDE4D11 expression levels increase in the cerebellum with progressive age); cerebrum; heart (lowest expression in heart); hippocampus (PDE4D11 expression levels decrease in the hippocampus with progressive age); kidney; liver (highest expression level); lung; olfactory bulb; spleen (highest expression level); testis
Molecular weight: 79030 Da (calculated from amino acid sequence)
Cloning: expressed in Neuro-2A and NIH-3T3 cells
Names used: cAMP-specific phosphodiesterase 4D11; PDE4D11 (isoform)

Goldhoff, P.; Warrington, N.M.; Limbrick, D.D.; Hope, A.; Woerner, B.M.; Jackson, E.; Perry, A.; Piwnica-Worms, D.; Rubin, J.B. Targeted inhibition of cyclic AMP phosphodiesterase-4 promotes brain tumor regression (2008), Clin. Cancer Res., 14, 7717-7725.
Organisms: Homo sapiens
Substrates and products: 3',5'-cAMP + H2O -> 5'-AMP
Inhibitors (-): rolipram (PDE4 inhibition by rolipram can promote regression of malignant brain tumors when administered as an adjunct to established therapies)
Source tissue: brain; DAOY cell; ependymoma cell; meningioma cell; oligodendroglioma cell; U-87MG cell
Names used: cAMP phosphodiesterase-4; cyclic AMP phosphodiesterase-4; PDE4; PDE4A (subfamily of PDE4)

Santos-Silva, A.J.; Cairrao, E.; Morgado, M.; Alvarez, E.; Verde, I. PDE4 and PDE5 regulate cyclic nucleotides relaxing effects in human umbilical arteries (2008), Eur. J. Pharmacol., 582, 102-109.
Organisms: Homo sapiens
Protein: PDE4A (P27815), PDE4B (Q07343), PDE4C (Q08493), PDE4D (Q08499), PDE7A (Q13946) (PDE4A (P27815): PDE4A; PDE4B (Q07343): PDE4B; PDE4C (Q08493): PDE4C; PDE4D (Q08499): PDE4D; PDE7A (Q13946): PDE7A; PDE7A (Q13946): PDE7A2)
Substrates and products: 3',5'-cAMP + H2O -> 5'-AMP (specific substrate); 3',5'-cAMP + H2O -> 5'-AMP (PDE4 hydrolyses selectively 3',5'-cAMP with high affinity)
Inhibitors (-): rolipram (PDE4 is specifically inhibited by rolipram; PDE4 is specifically inhibited by rolipram; PDE4 is specifically inhibited by rolipram; PDE4 is specifically inhibited by rolipram)
Source tissue: umbilical artery smooth muscle
Names used: PDE4 (key enzyme involved in the regulation of the smooth muscle relaxation associated to cAMP); PDE4A (isoform); PDE4B (isoform); PDE4C (isoform); PDE4D (isoform); PDE7; PDE7A (isoform); PDE7A2 (isoform)

van Donkelaar, E.L.; Rutten, K.; Blokland, A.; Akkerman, S.; Steinbusch, H.W.; Prickaerts, J. Phosphodiesterase 2 and 5 inhibition attenuates the object memory deficit induced by acute tryptophan depletion (2008), Eur. J. Pharmacol., 600, 98-104.
Organisms: Rattus norvegicus
Substrates and products: 3',5'-cAMP + H2O -> 5'-AMP
Inhibitors (-): vardenafil (PDE5 inhibitor)
Application: medicine (PDE5 inhibition improved short-term object recognition performance after an acute tryptophan depletion induced deficit)
Names used: PDE5; phosphodiesterase 5

Kimura, Y.; Okazaki, N.; Takegawa, K. Enzymatic characteristics of two novel Myxococcus xanthus enzymes, PdeA and PdeB, displaying 3',5'- and 2'3'-cAMP phosphodiesterase, and phosphatase activities (2009), FEBS Lett., 583, 443-448.
Organisms: Myxococcus xanthus
Natural substrates and products: 3',5'-cAMP + H2O -> 5'-AMP (product: the reaction product, 5'-AMP, is further dephosphorylated to adenosine by PdeA and PdeB); Myxococcus xanthus PdeA and PdeB, enzymes hydrolyze 3',5'- and 2',3'-cyclic AMP to adenosine, and also demonstrate phosphatase activity toward nucleoside 5'-tri-, 5'-di-, 5'- and 3'-monophosphates with highest activities for nucleoside 5'-monophosphates. PdeA and PdeB also show high phosphomonoesterase activities against 50-UMP, 3'-AMP, and 3'-GMP, low activities against 5'-dAMP, and no activities toward 2'-AMP and 2'-GMP
Metals and ions: Co2+ (the 3',5'-phosphodiesterase enzyme activities of PdeA and PdeB are stimulated 3.2fold and 1.98old, respectively, by 0.05 mM Co2+ at pH 8.0 in 50 mM Tris-HCl buffer); Mn2+ (the 3',5'-phosphodiesterase enzyme activities of PdeA and PdeB are stimulated 4fold and 2.14old, respectively, by 0.05 mM Mn2+ at pH 8.0 in 50 mM Tris-HCl buffer); the 3',5'-phosphodiesterase enzyme activities of PdeA and PdeB are not stimulated by 0.05 mM Ca2+, Mg2+, Fe2+, and Fe3+
Inhibitors (-): EDTA (PdeA and PdeB show 39% residual activity, respectively, for 3',5'-cAMP hydrolysis at 0.1 mM EDTA); he 3',5'-phosphodiesterase activities of PdeA and PdeB are not inhibited by theophylline, 3-isobuthyl-1-methylxanthine, and beta-glycerophosphate; O-phospho-L-serine (PdeA and PdeB show 59% and 73% residual activity, respectively, for 3',5'-cAMP hydrolysis at 5 mM phosphoserine); O-phospho-L-tyrosine (PdeA and PdeB show 44% and 52% residual activity, respectively, for 3',5'-cAMP hydrolysis at 5 mM phosphotyrosine); orthovanadate (PdeA and PdeB show 26% and 29% residual activity, respectively, for 3',5'-cAMP hydrolysis at 1 mM orthovanadate); Zn2+ (the 3',5'-phosphodiesterase enzyme activities of PdeA and PdeB are reduced to 24% and 28%, respectively, by 0.05 mM Zn2+ at pH 8.0 in 50 mM Tris-HCl buffer)
KM: 0.0033 mM for 3',5'-cAMP (PdeA, in 50 mM Tris-HCl, pH 8.0, 0.05 mM MnCl2, at 40°C); 0.005 mM for 3',5'-cAMP (PdeB, in 50 mM Tris-HCl, pH 8.0, 0.05 mM MnCl2, at 40°C)
kcat: 0.00093 s-1 for 3',5'-cAMP (PdeB, in 50 mM Tris-HCl, pH 8.0, 0.05 mM MnCl2, at 40°C); 0.00096 s-1 for 3',5'-cAMP (PdeA, in 50 mM Tris-HCl, pH 8.0, 0.05 mM MnCl2, at 40°C)
kcat/KM: 0.19 mM-1 s-1 for 3',5'-cAMP (PdeB, in 50 mM Tris-HCl, pH 8.0, 0.05 mM MnCl2, at 40°C); 0.29 mM-1 s-1 for 3',5'-cAMP (PdeA, in 50 mM Tris-HCl, pH 8.0, 0.05 mM MnCl2, at 40°C)
Molecular weight: 29000 Da (PdeA, SDS-PAGE); 29000 Da (PdeA, calculated from amino acid sequence); 31000 Da (PdeB, calculated from amino acid sequence); 34000 Da (PdeB, SDS-PAGE)
pH optimum: 7.5-8.5 (PdeA and PdeB have slightly alkaline pH optima (pH 7.5-8.5) for 3',5'-cAMP hydrolysis in 0.1 M Tris-HCl buffer)
Temperature optimum: 40 °C (the optimum temperatures for the 3',5'-cAMP phosphodiesterase activity of PdeA is 40°C); 50 °C (the optimum temperatures for the 3',5'-cAMP phosphodiesterase activity of PdeB is 50°C)
pH stability: 6-7 (PdeB shows no 3',5'-cAMP phosphodiesterase activity at or below pH 6.0, PdeA and PdeB activities are strongly inhibited by 0.1 M sodium phosphate buffer (pH 6.0 and 7.0))
Thermal stability: 50-55 °C (heat treatment at 50°C or 55°C for 5 min slightly activates the phosphodiesterase activity of PdeB against 3',5'-cAMP by about 1.2fold of the control while PdeA activity is not activated by the heat treatment)
Cloning: expressed in Escherichia coli BL21 cells
Purification: Talon CellThru column chromatography, gel filtration
Names used: PdeA; PdeB